Organism: Homo sapiens
Source: PhosphoSitePlus regulatory sites

Modified sites with a known effect (2):
- S1007 phosphorylation: INRYTNTsKTVSFEA | function: intracellular localization | process: transcription, inhibited | protein binding: PPP1CA (disrupted) | PMID 16564677; 17023142
- S1011 phosphorylation: TNTSKTVsFEALPIM | function: intracellular localization | process: transcription, inhibited | protein binding: PPP1CA (disrupted) | PMID 16564677; 17023142

Protein: ANKRD28 (ankyrin repeat domain 28)
Protein type: Protein phosphatase, regulatory subunit
UniProt: O15084
